A drug

Properties:
* Formula: C20H32O5
* Exact mass: 352.2250
* Mol weight: 352.46

Efficacy:
* Oxytocic, Prostaglandin E2 receptor agonist

Targets:
* PTGER2

Pathways of the targets:
* Neuroactive ligand-receptor interaction (hsa04080)

Class:
* Hormonal agent
* DG01961  Prostaglandin derivative
* DG01959  Prostaglandin E2 derivative

Name of this drug: Dinoprostone (JAN/USP/INN)
KEGG drug D00079
Also called: Cervidil (TN); Prepidil (TN); Prostin E2 (TN)

Classification:
* Anatomical Therapeutic Chemical (ATC) classification > G GENITO URINARY SYSTEM AND SEX HORMONES > G02 OTHER GYNECOLOGICALS > G02A UTEROTONICS > G02AD Prostaglandins > G02AD02 Dinoprostone
* Therapeutic category of drugs in Japan > 2  Agents affecting individual organs > 24  Hormones > 249  Miscellaneous > 2499  Others
* Drug groups > Hormonal agent > DG01961  Prostaglandin derivative > DG01959  Prostaglandin E2 derivative > DG00448  Dinoprostone
* Target-based classification of drugs > G Protein-coupled receptors > Rhodopsin family > Prostaglandin > PTGER2

Comment:
* Prostaglandin derivative
* Same as: C00584
* Therapeutic category: 2499
* ATC code: G02AD02
* Chemical structure group: DG00448
* Product (DG00448): D00079<JP/US>

Cross-references:
* CAS: 363-24-6
* PubChem: 7847147
* PDB-CCD: P2E[PDBj]
* LigandBox: D00079
* NIKKAJI: J9.243F
